tRNA-2-methylthio-N6-dimethylallyladenosine synthase
EC 2.8.4.3
Class: Transferases > Transferring sulfur-containing groups > Transferring alkylthio groups
Systematic name: tRNA N6-(3-methylbut-2-en-1-yl)-adenine37:[3Fe-4S] iron-sulfur cluster,S-adenosyl-L-methionine C2-(methylsulfanyl)transferase
Also called: MiaB; 2-methylthio-N-6-isopentenyl adenosine synthase; tRNA-i6A37 methylthiotransferase

Reaction
- N6-(3-methylbut-2-en-1-yl)-adenine37 in tRNA + a [3Fe-4S] iron-sulfur cluster + 2 S-adenosyl-L-methionine + reduced electron acceptor = N6-(3-methylbut-2-en-1-yl)-2-(methylsulfanyl)adenine37 in tRNA + S-adenosyl-L-homocysteine + a [3Fe-3S] iron-sulfur cluster + L-methionine + 5'-deoxyadenine + electron acceptor

Reactions in KEGG
- tRNA containing 6-isopentenyladenosine + Sulfur donor + 2 S-Adenosyl-L-methionine <=> 2-Methylthio-N6-dimethylallyladenine in tRNA + S-Adenosyl-L-homocysteine + L-Methionine + 5'-Deoxyadenosine (R10645)
- tRNA containing 6-isopentenyladenosine + Sulfur donor + S-Adenosyl-L-methionine <=> 2-Thio-N6-dimethylallyladenine in tRNA + L-Methionine + 5'-Deoxyadenosine (R10646)
- 2-Thio-N6-dimethylallyladenine in tRNA + S-Adenosyl-L-methionine <=> 2-Methylthio-N6-dimethylallyladenine in tRNA + S-Adenosyl-L-homocysteine (R10647)

Substrates
- N6-(3-methylbut-2-en-1-yl)-adenine37 in tRNA; [3Fe-4S] iron-sulfur cluster; S-adenosyl-L-methionine; reduced electron acceptor

Products
- N6-(3-methylbut-2-en-1-yl)-2-(methylsulfanyl)adenine37 in tRNA; S-adenosyl-L-homocysteine; [3Fe-3S] iron-sulfur cluster; L-methionine; 5'-deoxyadenine; electron acceptor

Comment
- The enzyme is a member of the AdoMet radical (radical SAM) family. It contains one [4Fe-4S] cluster (the main cluster) and one [3Fe-4S] cluster (the auxiliary cluster). The reaction is thought to take place in two steps. In the first step, one molecule of SAM is used to methylate a bridging mu-sulfido ion of the auxiliary cluster, forming a thio-methyl group. In the second step, a second SAM molecule is cleaved to a 5'-deoxyadenosyl 5'-radical, which abstracts the C2 hydrogen of the substrate, and the thio-methyl group is transferred from the auxiliary cluster to the radical-activated carbon in the tRNA substrate. The auxiliary cluster is left in an inactive [3Fe-3S] state and must be repaired or replaced before the enzyme could catalyse the next round.

Orthologs
- tRNA-2-methylthio-N6-dimethylallyladenosine synthase (CDK5RAP1, miaB, K06168): human CDK5RAP1; Arabidopsis AT4G36390; E. coli miaB

History
- EC 2.8.4.3 created 2014, modified 2015, modified 2026

References
- Pierrel F et al. Enzymatic modification of tRNAs: MiaB is an iron-sulfur protein. J Biol Chem 277:13367-70 (2002) PMID:11882645
- Pierrel F et al. MiaB protein from Thermotoga maritima. Characterization of an extremely thermophilic tRNA-methylthiotransferase. J Biol Chem 278:29515-24 (2003) PMID:12766153
- Hernandez HL et al. MiaB, a bifunctional radical-S-adenosylmethionine enzyme involved in the thiolation and methylation of tRNA, contains two essential [4Fe-4S] clusters. Biochemistry 46:5140-7 (2007) PMID:17407324
- Landgraf BJ et al. Identification of an intermediate methyl carrier in the radical S-adenosylmethionine methylthiotransferases RimO and MiaB. J Am Chem Soc 135:15404-16 (2013) PMID:23991893
- Zhang B et al. First Step in Catalysis of the Radical S-Adenosylmethionine Methylthiotransferase MiaB Yields an Intermediate with a [3Fe-4S](0)-Like Auxiliary Cluster. J Am Chem Soc 142:1911-1924 (2020) PMID:31899624
- Esakova OA et al. Structural basis for tRNA methylthiolation by the radical SAM enzyme MiaB. Nature 597:566-570 (2021) PMID:34526715
